Pathways involved in carbon source assimilation
Quantitative Mass Spectrometry Reveals Plasticity of Metabolic Networks in Mycobacterium smegmatis  . Tarun Chopra, et al. Mol Cell Proteomics. 2014 Nov;13(11):3014-3028. PMC4223488, Fig. 4

Pathways involved in carbon source assimilation. Highlighting indicates Embden-Meyerhof-Parnas pathway and gluconeogenic pathway (orange), pentose phosphate pathway (blue), Entner-Doudoroff pathway (yellow), glycerate pathway (green), methylcitrate and methylmalonate pathways (pink), tricarboxylic acid cycle and glyoxylate shunt (gray). Enzyme accession numbers without the “MSMEG_” prefix are adjacent to arrows indicating their associated reactions. Differentially abundant proteins are in bold green type with boxes labeled as follows: G (abundance in glucose compared with both acetate and propionate); A (abundance in acetate compared with glucose); and P (abundance in propionate compared with glucose). Color coding in each box indicates higher abundance (red), lower abundance (blue), or no difference (white). Proteins that show different trends in acetate versus glucose and propionate versus glucose are indicated as “no difference” in the G boxes. Only the quantified proteins are indicated. Metabolic pathways have been drawn according to Kyoto encyclopedia of genes and genomes pathway maps.
